Organism: Homo sapiens
Type: enzyme
Location: Lysosome
General function: Involved in sphingolipid activator protein activity
Specific function: Binds gangliosides and stimulates ganglioside GM2 degradation. It stimulates only the breakdown of ganglioside GM2 and glycolipid GA2 by beta-hexosaminidase A. It extracts single GM2 molecules from membranes and presents them in soluble form to beta-hexosaminidase A for cleavage of N-acetyl-D-galactosamine and conversion to GM3

Associated metabolites
N-Glycoloylganglioside GM2; Ganglioside GM2 (d18:1/12:0); Ganglioside GM2 (d18:1/9Z-18:1); Ganglioside GM2 (d18:1/16:0); Ganglioside GM2 (d18:1/18:0); Ganglioside GM2 (d18:1/20:0); Ganglioside GM2 (d18:1/22:0); Ganglioside GM2 (d18:1/24:1(15Z)); Ganglioside GM2 (d18:1/26:1(17Z)); Ganglioside GM2 (d18:1/26:0); Ganglioside GM2 (d18:1/24:0); Ganglioside GM2 (d18:1/25:0); Ganglioside GA2 (d18:1/22:0); Ganglioside GA2 (d18:1/12:0); Ganglioside GA2 (d18:1/24:0); Ganglioside GA2 (d18:1/20:0); Ganglioside GA2 (d18:1/25:0); Ganglioside GA2 (d18:1/9Z-18:1); Ganglioside GA2 (d18:1/18:0); Ganglioside GA2 (d18:1/26:0); Ganglioside GA2 (d18:1/24:1(15Z)); Ganglioside GA2 (d18:1/26:1(17Z)); Ganglioside GA2 (d18:1/16:0); Ganglioside GM2 (d18:0/12:0) (PMID 12486725); Ganglioside GM2 (d18:0/14:0) (PMID 12486725); Ganglioside GM2 (d18:0/16:0) (PMID 12486725); Ganglioside GM2 (d18:0/18:0) (PMID 12486725); Ganglioside GM2 (d18:0/18:1(11Z)) (PMID 12486725); Ganglioside GM2 (d18:0/18:1(9Z)) (PMID 12486725); Ganglioside GM2 (d18:0/20:0) (PMID 12486725); Ganglioside GM2 (d18:0/22:0) (PMID 12486725); Ganglioside GM2 (d18:0/22:1(13Z)) (PMID 12486725); Ganglioside GM2 (d18:0/23:0) (PMID 12486725); Ganglioside GM2 (d18:0/24:0) (PMID 12486725); Ganglioside GM2 (d18:0/24:1(15Z)) (PMID 12486725); Ganglioside GM2 (d18:0/25:0) (PMID 12486725); Ganglioside GM2 (d18:0/26:0) (PMID 12486725); Ganglioside GM2 (d18:0/26:1(17Z)) (PMID 12486725); Ganglioside GM2 (d18:1/14:0) (PMID 12486725); Ganglioside GM2 (d18:1/18:1(11Z)) (PMID 12486725); Ganglioside GM2 (d18:1/22:1(13Z)) (PMID 12486725); Ganglioside GM2 (d18:1/23:0) (PMID 12486725); Cer(d18:1/12:0); Cer(d18:1/18:1(9Z)); Cer(d18:1/16:0); Cer(d18:1/18:0); Cer(d18:1/20:0); Cer(d18:1/22:0); Cer(d18:1/24:1(15Z)); Cer(d18:1/26:0); Cer(d18:1/24:0); Cer(d18:1/25:0); Cer(t18:0/16:0); Cer(d18:1/23:0); Cer(d18:0/12:0); Cer(d18:0/14:0); Cer(d18:0/16:0); Cer(d18:0/18:0); Cer(d18:0/18:1(11Z)); Cer(d18:0/18:1(9Z)); Cer(d18:0/20:0); Cer(d18:0/22:0); Cer(d18:0/22:1(13Z)); Cer(d18:0/23:0); Cer(d18:0/24:0); Cer(d18:0/24:1(15Z)); Cer(d18:0/25:0); Cer(d18:0/26:0); Cer(d18:0/26:1(17Z)); Cer(d18:1/14:0); Cer(d18:1/18:1(11Z)); Cer(d18:1/22:1(13Z)); Sphingosine; Sphingosine 1-phosphate; Glucosylsphingosine; Galactosylsphingosine; Phytosphingosine; Phytosphingosine-1-P; Sphinganine; Sphinganine 1-phosphate; 3-Dehydrosphinganine; 3-O-Sulfogalactosylceramide (d18:1/24:0); Galabiosylceramide (d18:1/9Z-18:1); Galabiosylceramide (d18:1/16:0); Galabiosylceramide (d18:1/18:0); Galabiosylceramide (d18:1/20:0); Galabiosylceramide (d18:1/22:0); Galabiosylceramide (d18:1/24:1(15Z)); Galabiosylceramide (d18:1/26:1(17Z)); Galabiosylceramide (d18:1/26:0); Galabiosylceramide (d18:1/24:0); Galabiosylceramide (d18:1/25:0); LacCer(d18:1/12:0); LacCer(d18:1/24:1(15Z)); LacCer(d18:1/26:1(17Z)); LacCer(d18:1/26:0); LacCer(d18:1/25:0); Trihexosylceramide (d18:1/12:0); Trihexosylceramide (d18:1/9Z-18:1); Trihexosylceramide (d18:1/16:0); Trihexosylceramide (d18:1/18:0); Trihexosylceramide (d18:1/20:0); Trihexosylceramide (d18:1/22:0); Trihexosylceramide (d18:1/24:1(15Z)); Trihexosylceramide (d18:1/26:1(17Z)); Trihexosylceramide (d18:1/24:0); Trihexosylceramide (d18:1/25:0); Tetrahexosylceramide (d18:1/12:0); Tetrahexosylceramide (d18:1/9Z-18:1); Tetrahexosylceramide (d18:1/16:0); Tetrahexosylceramide (d18:1/18:0); Tetrahexosylceramide (d18:1/20:0); Tetrahexosylceramide (d18:1/22:0); Tetrahexosylceramide (d18:1/24:1(15Z)); Tetrahexosylceramide (d18:1/26:1(17Z)); Tetrahexosylceramide (d18:1/26:0); Tetrahexosylceramide (d18:1/24:0); Tetrahexosylceramide (d18:1/25:0); GlcCer(d18:1/12:0); GlcCer(d18:1/9Z-18:1); GlcCer(d18:1/16:0); GlcCer(d18:1/18:0); GlcCer(d18:1/20:0); GlcCer(d18:1/22:0); GlcCer(d18:1/24:1(15Z)); GlcCer(d18:1/26:1(17Z)); GlcCer(d18:1/26:0); GlcCer(d18:1/24:0); GlcCer(d18:1/25:0); LacCer(d18:1/16:0); Dihydroceramide; Galactosylceramide (d18:1/16:0); Galactosylceramide (d18:1/18:0); Galactosylceramide (d18:1/20:0); Galactosylceramide (d18:1/22:0); Galactosylceramide (d18:1/24:1(15Z)); Galactosylceramide (d18:1/26:1(17Z)); Galactosylceramide (d18:1/18:1(9Z)); LacCer(d18:1/18:0); Lactosyceramide (d18:1/18:1(9Z)); LacCer(d18:1/22:0); LacCer(d18:1/24:0); Inositol-P-ceramide; Mannosyl-diinositol-phosphorylceramide; Mannosyl-inositol-phosphorylceramide; 3-O-Sulfogalactosylceramide (d18:1/12:0); 3-O-Sulfogalactosylceramide (d18:1/14:0); 3-O-Sulfogalactosylceramide (d18:1/16:0); 3-O-Sulfogalactosylceramide (d18:1/18:0); 3-O-Sulfogalactosylceramide (d18:1/20:0); 3-O-Sulfogalactosylceramide (d18:1/22:0); 3-O-Sulfogalactosylceramide (d18:1/18:1(9Z)); 3-O-Sulfogalactosylceramide (d18:1/24:1(15Z)); 3-O-Sulfogalactosylceramide (d18:1/26:1(17Z)); Galactosylceramide (d18:1/12:0); Galactosylceramide (d18:1/14:0); SM(d18:1/18:0); SM(d18:0/16:0); SM(d18:1/16:0); SM(d16:1/24:1(15Z)); SM(d17:1/24:0); SM(d17:1/24:1(15Z)); SM(d18:1/24:0); SM(d18:1/26:0); SM(d19:1/24:1(15Z)); SM(d18:0/12:0); SM(d18:0/14:0); SM(d18:0/18:0); SM(d18:0/18:1(11Z)); SM(d18:0/18:1(9Z)); SM(d18:0/20:0); SM(d18:0/22:0); SM(d18:0/22:1(13Z)); SM(d18:0/23:0); SM(d18:0/24:0); SM(d18:0/24:1(15Z)); SM(d18:1/12:0); SM(d18:1/14:0); SM(d18:1/18:1(11Z)); SM(d18:1/18:1(9Z)); SM(d18:1/20:0); SM(d18:1/22:0); SM(d18:1/22:1(13Z)); SM(d18:1/23:0); SM(d18:1/24:1(15Z)); N-Glycoloylganglioside GM1; Ganglioside GM3 (d18:1/12:0); Ganglioside GM3 (d18:1/9Z-18:1); Ganglioside GM3 (d18:1/16:0); Ganglioside GM3 (d18:1/18:0); Ganglioside GM3 (d18:1/20:0); Ganglioside GM3 (d18:1/22:0); Ganglioside GM3 (d18:1/24:1(15Z)); Ganglioside GM3 (d18:1/26:1(17Z))); Ganglioside GM3 (d18:1/26:0); Ganglioside GM3 (d18:1/24:0); Ganglioside GM3 (d18:1/25:0); Ganglioside GM1 (18:1/12:0); Ganglioside GM1 (18:1/9Z-18:1); Ganglioside GM1 (18:1/16:0); Ganglioside GM1 (18:1/18:0); Ganglioside GM1 (18:1/20:0); Ganglioside GM1 (18:1/22:0); Ganglioside GM1 (d18:1/24:1(15Z)); Ganglioside GM1 (d18:1/26:1(17Z))); Ganglioside GM1 (d18:1/26:0); Ganglioside GM1 (d18:1/24:0); Ganglioside GM1 (d18:1/25:0); Ganglioside GM1 (d18:0/12:0); Ganglioside GM1 (d18:0/14:0); Ganglioside GM1 (d18:0/16:0); Ganglioside GM1 (d18:0/18:0); Ganglioside GM1 (d18:0/18:1(11Z)); Ganglioside GM1 (d18:0/18:1(9Z)); Ganglioside GM1 (d18:0/20:0); Ganglioside GM1 (d18:0/22:0); Ganglioside GM1 (d18:0/22:1(13Z)); Ganglioside GM1 (d18:0/23:0); Ganglioside GM1 (d18:0/24:0); Ganglioside GM1 (d18:0/24:1(15Z)); Ganglioside GM1 (d18:0/25:0); Ganglioside GM1 (d18:0/26:0); Ganglioside GM1 (d18:0/26:1(17Z)); Ganglioside GM1 (d18:1/14:0); Ganglioside GM1 (d18:1/18:1(11Z)); Ganglioside GM1 (d18:1/22:1(13Z)); Ganglioside GM1 (d18:1/23:0); Ganglioside GM3 (d18:0/12:0); Ganglioside GM3 (d18:0/14:0); Ganglioside GM3 (d18:0/16:0); Ganglioside GM3 (d18:0/18:0); Ganglioside GM3 (d18:0/18:1(11Z)); Ganglioside GM3 (d18:0/18:1(9Z)); Ganglioside GM3 (d18:0/20:0); Ganglioside GM3 (d18:0/22:0); Ganglioside GM3 (d18:0/22:1(13Z)); Ganglioside GM3 (d18:0/23:0); Ganglioside GM3 (d18:0/24:0); Ganglioside GM3 (d18:0/24:1(15Z)); Ganglioside GM3 (d18:0/25:0); Ganglioside GM3 (d18:0/26:0); Ganglioside GM3 (d18:0/26:1(17Z)); Ganglioside GM3 (d18:1/14:0); Ganglioside GM3 (d18:1/18:1(11Z)); Ganglioside GM3 (d18:1/22:1(13Z)); Ganglioside GM3 (d18:1/23:0); Ganglioside GT1b (d18:0/12:0); Ganglioside GT1b (d18:0/14:0); Ganglioside GT1b (d18:0/16:0); Ganglioside GT1b (d18:0/18:0); Ganglioside GT1b (d18:0/18:1(11Z)); Ganglioside GT1b (d18:0/18:1(9Z)); Ganglioside GT1b (d18:0/20:0); Ganglioside GT1b (d18:0/22:0); Ganglioside GT1b (d18:0/22:1(13Z)); Ganglioside GT1b (d18:0/23:0); Ganglioside GT1b (d18:0/24:0); Ganglioside GT1b (d18:0/24:1(15Z)); Ganglioside GT1b (d18:0/25:0); Ganglioside GT1b (d18:0/26:0); Ganglioside GT1b (d18:0/26:1(17Z)); Ganglioside GT1b (d18:1/12:0); Ganglioside GT1b (d18:1/14:0); Ganglioside GT1b (d18:1/16:0); Ganglioside GT1b (d18:1/18:0); Ganglioside GT1b (d18:1/18:1(11Z)); Ganglioside GT1b (d18:1/18:1(9Z)); Ganglioside GT1b (d18:1/20:0); Ganglioside GT1b (d18:1/22:0); Ganglioside GT1b (d18:1/22:1(13Z)); Ganglioside GT1b (d18:1/23:0); Ganglioside GT1b (d18:1/24:0); Ganglioside GT1b (d18:1/24:1(15Z)); Ganglioside GT1b (d18:1/25:0); Ganglioside GT1b (d18:1/26:0); Ganglioside GT1b (d18:1/26:1(17Z)); Ganglioside GT1c (d18:0/12:0); Ganglioside GT1c (d18:0/14:0); Ganglioside GT1c (d18:0/16:0); Ganglioside GT1c (d18:0/18:0); Ganglioside GT1c (d18:0/18:1(11Z)); Ganglioside GT1c (d18:0/18:1(9Z)); Ganglioside GT1c (d18:0/20:0); Ganglioside GT1c (d18:0/22:0); Ganglioside GT1c (d18:0/22:1(13Z)); Ganglioside GT1c (d18:0/23:0); Ganglioside GT1c (d18:0/24:0); Ganglioside GT1c (d18:0/24:1(15Z)); Ganglioside GT1c (d18:0/25:0); Ganglioside GT1c (d18:0/26:0); Ganglioside GT1c (d18:0/26:1(17Z)); Ganglioside GT1c (d18:1/12:0); Ganglioside GT1c (d18:1/14:0); Ganglioside GT1c (d18:1/16:0); Ganglioside GT1c (d18:1/18:0); Ganglioside GT1c (d18:1/18:1(11Z)); Ganglioside GT1c (d18:1/18:1(9Z)); Ganglioside GT1c (d18:1/20:0); Ganglioside GT1c (d18:1/22:0); Ganglioside GT1c (d18:1/22:1(13Z)); Ganglioside GT1c (d18:1/23:0); Ganglioside GT1c (d18:1/24:0); Ganglioside GT1c (d18:1/24:1(15Z)); Ganglioside GT1c (d18:1/25:0); Ganglioside GT1c (d18:1/26:0); Ganglioside GT1c (d18:1/26:1(17Z)); Ganglioside GT2 (d18:0/12:0); Ganglioside GT2 (d18:0/14:0); Ganglioside GT2 (d18:0/16:0); Ganglioside GT2 (d18:0/18:0); Ganglioside GT2 (d18:0/18:1(11Z)); Ganglioside GT2 (d18:0/18:1(9Z)); Ganglioside GT2 (d18:0/20:0); Ganglioside GT2 (d18:0/22:0); Ganglioside GT2 (d18:0/22:1(13Z)); Ganglioside GT2 (d18:0/23:0); Ganglioside GT2 (d18:0/24:0); Ganglioside GT2 (d18:0/24:1(15Z)); Ganglioside GT2 (d18:0/25:0); Ganglioside GT2 (d18:0/26:0); Ganglioside GT2 (d18:0/26:1(17Z)); Ganglioside GT2 (d18:1/12:0); Ganglioside GT2 (d18:1/14:0); Ganglioside GT2 (d18:1/16:0); Ganglioside GT2 (d18:1/18:0); Ganglioside GT2 (d18:1/18:1(11Z)); Ganglioside GT2 (d18:1/18:1(9Z)); Ganglioside GT2 (d18:1/20:0); Ganglioside GT2 (d18:1/22:0); Ganglioside GT2 (d18:1/22:1(13Z)); Ganglioside GT2 (d18:1/23:0); Ganglioside GT2 (d18:1/24:0); Ganglioside GT2 (d18:1/24:1(15Z)); Ganglioside GT2 (d18:1/25:0); Ganglioside GT2 (d18:1/26:0); Ganglioside GT2 (d18:1/26:1(17Z)); Ganglioside GT3 (d18:0/12:0); Ganglioside GT3 (d18:0/14:0); Ganglioside GT3 (d18:0/16:0); Ganglioside GT3 (d18:0/18:0); Ganglioside GT3 (d18:0/18:1(11Z)); Ganglioside GT3 (d18:0/18:1(9Z)); Ganglioside GT3 (d18:0/20:0); Ganglioside GT3 (d18:0/22:0); Ganglioside GT3 (d18:0/22:1(13Z)); Ganglioside GT3 (d18:0/23:0); Ganglioside GT3 (d18:0/24:0); Ganglioside GT3 (d18:0/24:1(15Z)); Ganglioside GT3 (d18:0/25:0); Ganglioside GT3 (d18:0/26:0); Ganglioside GT3 (d18:0/26:1(17Z)); Ganglioside GT3 (d18:1/12:0); Ganglioside GT3 (d18:1/14:0); Ganglioside GT3 (d18:1/16:0); Ganglioside GT3 (d18:1/18:0); Ganglioside GT3 (d18:1/18:1(11Z)); Ganglioside GT3 (d18:1/18:1(9Z)); Ganglioside GT3 (d18:1/20:0); Ganglioside GT3 (d18:1/22:0); Ganglioside GT3 (d18:1/22:1(13Z)); Ganglioside GT3 (d18:1/23:0); Ganglioside GT3 (d18:1/24:0); Ganglioside GT3 (d18:1/24:1(15Z)); Ganglioside GT3 (d18:1/25:0); Ganglioside GT3 (d18:1/26:0); Ganglioside GT3 (d18:1/26:1(17Z)); Ganglioside GD3 (d18:1/12:0); Ganglioside GD3 (d18:1/9Z-18:1); Ganglioside GD3 (d18:1/16:0); Ganglioside GD3 (d18:1/18:0); Ganglioside GD3 (d18:1/20:0); Ganglioside GD3 (d18:1/22:0); Ganglioside GD3 (d18:1/24:1(15Z)); Ganglioside GD3 (d18:1/26:1(17Z)); Ganglioside GD3 (d18:1/26:0); Ganglioside GD3 (d18:1/24:0); Ganglioside GD3 (d18:1/25:0); Ganglioside GD2 (d18:1/12:0); Ganglioside GD2 (d18:1/9Z-18:1); Ganglioside GD2 (d18:1/16:0); Ganglioside GD2 (d18:1/18:0); Ganglioside GD2 (d18:1/20:0); Ganglioside GD2 (d18:1/22:0); Ganglioside GD2 (d18:1/24:1(15Z)); Ganglioside GD2 (d18:1/26:1(15Z)); Ganglioside GD2 (d18:1/26:0); Ganglioside GD2 (d18:1/24:0); Ganglioside GD2 (d18:1/25:0); Ganglioside GD1a (d18:0/12:0); Ganglioside GD1a (d18:0/14:0); Ganglioside GD1a (d18:0/16:0); Ganglioside GD1a (d18:0/18:0); Ganglioside GD1a (d18:0/18:1(11Z)); Ganglioside GD1a (d18:0/18:1(9Z)); Ganglioside GD1a (d18:0/20:0); Ganglioside GD1a (d18:0/22:0); Ganglioside GD1a (d18:0/22:1(13Z)); Ganglioside GD1a (d18:0/23:0); Ganglioside GD1a (d18:0/24:0); Ganglioside GD1a (d18:0/24:1(15Z)); Ganglioside GD1a (d18:0/25:0); Ganglioside GD1a (d18:0/26:0); Ganglioside GD1a (d18:0/26:1(17Z)); Ganglioside GD1a (d18:1/12:0); Ganglioside GD1a (d18:1/14:0); Ganglioside GD1a (d18:1/16:0); Ganglioside GD1a (d18:1/18:0); Ganglioside GD1a (d18:1/18:1(11Z)); Ganglioside GD1a (d18:1/18:1(9Z)); Ganglioside GD1a (d18:1/20:0); Ganglioside GD1a (d18:1/22:0); Ganglioside GD1a (d18:1/22:1(13Z)); Ganglioside GD1a (d18:1/23:0); Ganglioside GD1a (d18:1/24:0); Ganglioside GD1a (d18:1/24:1(15Z)); Ganglioside GD1a (d18:1/25:0); Ganglioside GD1a (d18:1/26:0); Ganglioside GD1a (d18:1/26:1(17Z)); Ganglioside GD1b (d18:0/12:0); Ganglioside GD1b (d18:0/14:0); Ganglioside GD1b (d18:0/16:0); Ganglioside GD1b (d18:0/18:0); Ganglioside GD1b (d18:0/18:1(11Z)); Ganglioside GD1b (d18:0/18:1(9Z)); Ganglioside GD1b (d18:0/20:0); Ganglioside GD1b (d18:0/22:0); Ganglioside GD1b (d18:0/22:1(13Z)); Ganglioside GD1b (d18:0/23:0); Ganglioside GD1b (d18:0/24:0); Ganglioside GD1b (d18:0/24:1(15Z)); Ganglioside GD1b (d18:0/25:0); Ganglioside GD1b (d18:0/26:0); Ganglioside GD1b (d18:0/26:1(17Z)); Ganglioside GD1b (d18:1/12:0); Ganglioside GD1b (d18:1/14:0); Ganglioside GD1b (d18:1/16:0); Ganglioside GD1b (d18:1/18:0); Ganglioside GD1b (d18:1/18:1(11Z)); Ganglioside GD1b (d18:1/18:1(9Z)); Ganglioside GD1b (d18:1/20:0); Ganglioside GD1b (d18:1/22:0); Ganglioside GD1b (d18:1/22:1(13Z)); Ganglioside GD1b (d18:1/23:0); Ganglioside GD1b (d18:1/24:0); Ganglioside GD1b (d18:1/24:1(15Z)); Ganglioside GD1b (d18:1/25:0); Ganglioside GD1b (d18:1/26:0); Ganglioside GD1b (d18:1/26:1(17Z)); Ganglioside GD2 (d18:0/12:0); Ganglioside GD2 (d18:0/14:0); Ganglioside GD2 (d18:0/16:0); Ganglioside GD2 (d18:0/18:0); Ganglioside GD2 (d18:0/18:1(11Z)); Ganglioside GD2 (d18:0/18:1(9Z)); Ganglioside GD2 (d18:0/20:0); Ganglioside GD2 (d18:0/22:0); Ganglioside GD2 (d18:0/22:1(13Z)); Ganglioside GD2 (d18:0/23:0); Ganglioside GD2 (d18:0/24:0); Ganglioside GD2 (d18:0/24:1(15Z)); Ganglioside GD2 (d18:0/25:0); Ganglioside GD2 (d18:0/26:0); Ganglioside GD2 (d18:0/26:1(17Z)); Ganglioside GD2 (d18:1/14:0); Ganglioside GD2 (d18:1/18:1(11Z)); Ganglioside GD2 (d18:1/22:1(13Z)); Ganglioside GD2 (d18:1/23:0); Ganglioside GD3 (d18:0/12:0); Ganglioside GD3 (d18:0/14:0); Ganglioside GD3 (d18:0/16:0); Ganglioside GD3 (d18:0/18:0); Ganglioside GD3 (d18:0/18:1(11Z)); Ganglioside GD3 (d18:0/18:1(9Z)); Ganglioside GD3 (d18:0/20:0); Ganglioside GD3 (d18:0/22:0); Ganglioside GD3 (d18:0/22:1(13Z)); Ganglioside GD3 (d18:0/23:0); Ganglioside GD3 (d18:0/24:0); Ganglioside GD3 (d18:0/24:1(15Z)); Ganglioside GD3 (d18:0/25:0); Ganglioside GD3 (d18:0/26:0); Ganglioside GD3 (d18:0/26:1(17Z)); Ganglioside GD3 (d18:1/14:0); Ganglioside GD3 (d18:1/18:1(11Z)); Ganglioside GD3 (d18:1/22:1(13Z)); Ganglioside GD3 (d18:1/23:0); Ganglioside GQ1c (d18:0/12:0); Ganglioside GQ1c (d18:0/14:0); Ganglioside GQ1c (d18:0/16:0); Ganglioside GQ1c (d18:0/18:0); Ganglioside GQ1c (d18:0/18:1(11Z)); Ganglioside GQ1c (d18:0/18:1(9Z)); Ganglioside GQ1c (d18:0/20:0); Ganglioside GQ1c (d18:0/22:0); Ganglioside GQ1c (d18:0/22:1(13Z)); Ganglioside GQ1c (d18:0/23:0); Ganglioside GQ1c (d18:0/24:0); Ganglioside GQ1c (d18:0/24:1(15Z)); Ganglioside GQ1c (d18:0/25:0); Ganglioside GQ1c (d18:0/26:0); Ganglioside GQ1c (d18:0/26:1(17Z)); Ganglioside GQ1c (d18:1/12:0); Ganglioside GQ1c (d18:1/14:0); Ganglioside GQ1c (d18:1/16:0); Ganglioside GQ1c (d18:1/18:0); Ganglioside GQ1c (d18:1/18:1(11Z)); Ganglioside GQ1c (d18:1/18:1(9Z)); Ganglioside GQ1c (d18:1/20:0); Ganglioside GQ1c (d18:1/22:0); Ganglioside GQ1c (d18:1/22:1(13Z)); Ganglioside GQ1c (d18:1/23:0); Ganglioside GQ1c (d18:1/24:0); Ganglioside GQ1c (d18:1/24:1(15Z)); Ganglioside GQ1c (d18:1/25:0); Ganglioside GQ1c (d18:1/26:0); Ganglioside GQ1c (d18:1/26:1(17Z)); SM(d18:1/26:1(17Z)); SM(d18:0/14:1(9Z)(OH)); SM(d18:0/16:1(9Z)(OH)); SM(d18:0/16:1(9Z)); SM(d18:0/20:2(11Z,14Z)); SM(d18:0/22:1(13Z)(OH)); SM(d18:0/22:2(13Z,16Z)(OH)); SM(d18:0/22:3(10Z,13Z,16Z)); SM(d18:0/24:1(15Z)(OH)); Isopropyl alcohol (PMID 17139284, 17016423); Dodecanoic acid (PMID 17139284, 17016423, 10592235); Ganglioside GM2

References
PMID 15489334, PMID 2209618, PMID 2059210, PMID 1915857, PMID 1554364, PMID 1427911, PMID 10364519, PMID 2753159, PMID 11090283, PMID 1915858, PMID 8244332, PMID 8900233

Protein: Ganglioside GM2 activator (gene GM2A, UniProt P17900, HMDBP01719, locus 5q33.1); also called Cerebroside sulfate activator protein, GM2-AP, Ganglioside GM2 activator isoform short, SAP-3, Shingolipid activator protein 3